multiple inositol-polyphosphate phosphatase
Rhea reaction RHEA:77139

Enzyme classification: EC 3.1.3.62, multiple inositol-polyphosphate phosphatase
Equation: 1D-myo-inositol 2,3-bisphosphate + H2O = 1D-myo-inositol 2-phosphate + phosphate
Left side:
- 1D-myo-inositol 2,3-bisphosphate [1D-myo-inositol 2,3-bisphosphate(4−)]: CHEBI:195538; formula C6H10O12P2, charge -4; SMILES O=P([O-])([O-])O[C@@H]1[C@@H](O)[C@H](O)[C@@H](O)[C@H](O)[C@@H]1OP(=O)([O-])[O-]
- H2O [water]: CHEBI:15377; formula H2O, charge 0; SMILES O
Right side:
- 1D-myo-inositol 2-phosphate [1D-myo-inositol 2-phosphate(2−)]: CHEBI:84142; formula C6H11O9P, charge -2; SMILES O=P([O-])([O-])O[C@@H]1[C@H](O)[C@@H](O)[C@H](O)[C@@H](O)[C@@H]1O
- phosphate [hydrogenphosphate]: CHEBI:43474; formula HO4P, charge -2; SMILES O=P([O-])([O-])O
Reaction SMILES (left to right): O=P([O-])([O-])O[C@@H]1[C@@H](O)[C@H](O)[C@@H](O)[C@H](O)[C@@H]1OP(=O)([O-])[O-].[H]O[H]>>O=P([O-])([O-])O[C@@H]1[C@H](O)[C@@H](O)[C@H](O)[C@@H](O)[C@@H]1O.O=P([O-])([O-])O
Status: approved, chemically balanced.

Enzymes curated in Swiss-Prot (5 proteins, 5 organisms):
- Homo sapiens (Human): MINPP1, Multiple inositol polyphosphate phosphatase 1 (Q9UNW1; physiological direction left-to-right; experimental; PMID:36589890)
- Gallus gallus (Chicken): MINPP1, Multiple inositol polyphosphate phosphatase 1 (F1NPQ2; physiological direction left-to-right; by similarity)
- Mus musculus (Mouse): Minpp1, Multiple inositol polyphosphate phosphatase 1 (Q9Z2L6; physiological direction left-to-right; by similarity)
- Pongo abelii (Sumatran orangutan) (Pongo pygmaeus abelii): MINPP1, Multiple inositol polyphosphate phosphatase 1 (Q5R890; physiological direction left-to-right; by similarity)
- Rattus norvegicus (Rat): Minpp1, Multiple inositol polyphosphate phosphatase 1 (O35217; physiological direction left-to-right; by similarity)

Literature: PMID:36589890
